Organism: Aspergillus niger (strain CBS 513.88 / FGSC A1513)
Category: Drug Action

Description
Ibrexafungerp, also known as SCY-078 or MK-3118, or as the brand name Brexafemme, is a triterpene antifungal indicated in the treatment of vulvovaginal candidiasis and prevention of recurrent vulvovaginal candidiasis in post-menarchal patients. It is a derivative of enfumafungin and was developed out of a need to treat fungal infections that may have become resistant to echinocandins or azole antifungals. Ibrexafungerp is orally bioavailable compared to the echinocandins caspofungin, micafungin, and anidulafungin; which can only be administered parenterally. Similarly to echinocandin antifungals, Ibrexafungerp inhibits β-1,3-glucan synthase. While echinocandins bind to the FKS1 domain of β-1,3-glucan synthase, enfumafungin and its derivatives bind at an alternate site which allows them to maintain their activity against fungal infections that are resistant to echinocandins. The inhibition of β-1,3-glucan synthase prevents the synthesis of 1,3-β-D-glucan, an essential component of the fungal cell wall, which ultimately leads to osmotic instability and cell death.

Compounds and other labels in the diagram
1,3-β-D-Glucan; Hydrogen Ion

References
PMID 23229479, PMID 23190764, PMID 28533234, PMID 28137806, PMID 21787240, PMID 30051576, PMID 16835448, PMID 26190298, PMID 29947477, PMID 29126136

Pathway: Ibrexafungerp Action Pathway (PW127408)